A KEGG ortholog group

Functional classification
  KEGG Orthology (KO) > Not Included in Pathway or Brite > Poorly characterized > Function unknown

The ortholog described above: uncharacterized protein
KEGG ortholog K07742
Symbol: ylxR

Genes in model organisms
  Bacillus subtilis subsp. subtilis 168: ylxR
  Mycobacterium tuberculosis H37Rv: Rv2840c

Cross-references
  COG: COG2740

References
  Shazand K et al. Similar organization of the nusA-infB operon in Bacillus subtilis and Escherichia coli. J Bacteriol 175:2880-7 (1993) PMID:8491709
